Reaction: ATP + Reduced nicotinamide nucleotide <-> NADH + Diphosphate (SABIO-RK)

Bos taurus: nicotinamide-nucleotide adenylyltransferase (EC 2.7.7.1).
  Reduced nicotinamide nucleotide + ATP => NADH + Diphosphate; pH 7.4, 37 °C; Km(Reduced nicotinamide nucleotide) 0.000625 M, concentration(Mg2+) 0.001 M, concentration(ATP) 2e-05 to 0.001 M, concentration(Reduced nicotinamide nucleotide) 5e-05 to 0.002 M